Phenobarbital
KEGG drug group DG00845

Class:
* Neuropsychiatric agent
* DG01567  GABA-A receptor agonist
* DG03199  Antiepileptic agent
* DG01904  Barbiturate antiepileptic
* Metabolizing enzyme inducer
* DG01637  CYP1A2 inducer
* DG02891  CYP2B6 inducer
* DG02886  CYP2C9 inducer
* DG02853  CYP3A/CYP3A4 inducer

Members:
* D00506  Phenobarbital (JP19/USP/INN)  <JP>
* D00701  Phenobarbital sodium (JAN/USP/INN)  <JP/US>
* D08356  Phenobarbital diethylamine

Comment:
* ATC code: N03AA02
